MNXR104224: N-acetylglucosamine-6-sulfatase, lysosomal

Reaction: Keratan sulfate II (core 2-linked), degradation product 7 (MNXM12002) + sulfate (MNXM58) = Keratan sulfate II (core 2-linked), degradation product 6 (MNXM8808) + H2O (WATER)
Not balanced or not checked.
Compounds:
- Keratan sulfate II (core 2-linked), degradation product 7 (MNXM12002; biggM:ksii_core2_deg7)
- sulfate (MNXM58; chebi:16189), O4S, charge -2, SMILES O=S(=O)([O-])[O-]
- Keratan sulfate II (core 2-linked), degradation product 6 (MNXM8808; biggM:ksii_core2_deg6)
- H2O (WATER; mnx:WATER), H2O, charge 0, SMILES [H]O[H]

The same reaction in each source database:
- BiGG S6TASE24ly (N-acetylglucosamine-6-sulfatase, lysosomal): H+ + Keratan sulfate II (core 2-linked), degradation product 7 + Sulfate = H2O H2O + Keratan sulfate II (core 2-linked), degradation product 6
